Diacylglycerol kinases in immune cell function and self-tolerance
Diacylglycerol kinases in immune cell function and self-tolerance. Xiao-Ping Zhong, et al. Immunol Rev. ;224:249-264. PMC3342643, F5

TLR signaling is mediated by the MyD88-dependent and TRIF-dependent pathway. MyD88-dependent pathway is utilized by all TLRs except TLR3 and is initiated by association of MyD88 with the TLRs, followed by subsequent recruitment and activation of IRAKs, TRAF6 and other signaling molecules to the cytoplasm membrane. The pathway leads to activation of IKK and nuclear translocation of NFκB to induce expression of its target genes such as IL-12 and TNFα. The TRIF-dependent pathway is utilized by TLR3 and TLR4 and activates IRF3 (IFN-regulatory factor 3) and transcription of IFNα and co-stimulatory molecules. GSK3α is critical for proinflammatory cytokine production induced by TLRs by promoting NFκB-CBP association. The PI3K-Akt pathway can inhibit TLR-induced proinflammatory cytokine production by phosphorylating and deactivating GSK3α. TAK1, transforming growth factor-β-activated kinase 1; TBK1, TRAF family member associated NFκB activator-binding kinase 1.

Automatic matches of the figure's words to Homo sapiens gene names (unchecked): MYD88, IRAK4, TRAF6, IRAK1, PDK1, GSK3B
